A KEGG ortholog group

[Reactions catalysed]
(R)-5-Phosphomevalonate <=> trans-Anhydromevalonate 5-phosphate + H2O (R12894)

[Pathways]
Terpenoid backbone biosynthesis (map00900)
Metabolic pathways (map01100)
Biosynthesis of secondary metabolites (map01110)

[Modules]
C5 isoprenoid biosynthesis, mevalonate pathway, archaea (M00849)

[Functional classification]
Enzymes > 4. Lyases > 4.2  Carbon-oxygen lyases > 4.2.1  Hydro-lyases > 4.2.1.182  phosphomevalonate dehydratase

Name of this ortholog: phosphomecalonate degydratase large subunit
KEGG ortholog K25517
Symbol: acnX1
EC: 4.2.1.182

[Cross-references]
COG: COG1786

[References]
Hayakawa H et al. Modified mevalonate pathway of the archaeon Aeropyrum pernix proceeds via trans-anhydromevalonate 5-phosphate. Proc Natl Acad Sci U S A 115:10034-10039 (2018) PMID:30224495
Yoshida R et al. Reconstruction of the "Archaeal" Mevalonate Pathway from the Methanogenic Archaeon Methanosarcina mazei in Escherichia coli Cells. Appl Environ Microbiol 86:e02889-19 (2020) PMID:31924615
